5,6-Dimethylbenzimidazole Biosynthesis (MetaCyc pathway class)

ModelSEED biochemistry holds 10 reactions in this class.

Broader classes: Cobamide de novo Biosynthesis; Cobamide Biosynthesis; Vitamin Biosynthesis; Cofactor, Prosthetic Group, Electron Carrier, and Vitamin Biosynthesis

Pathways whose reactions all fall in this class (2):
- 5,6-dimethylbenzimidazole biosynthesis I (aerobic) (6 reactions)
- 5,6-dimethylbenzimidazole biosynthesis II (anaerobic) (4 reactions)